iECSP_1301: Pyruvate Metabolism
Organism: Escherichia coli O157:H7 str. TW14359
11 reactions and 38 genes.

1. Acetate kinase, EC 2.7.2.15, 2.7.2.1
   Acetate + ATP ⇌ Acetyl phosphate + ADP  (cytosol)
   Genes: tdcD [ECSP_4087] or ackA [ECSP_3171] or purT [ECSP_2423]

2. Phosphotransacetylase, EC 2.3.1.8
   Acetyl-CoA + Phosphate ⇌ Acetyl phosphate + Coenzyme A  (cytosol)
   Genes: pta [ECSP_3172] or eutD [ECSP_3396]

3. Alcohol dehydrogenase (ethanol), EC 1.1.1.71, 1.1.1.1
   Ethanol + Nicotinamide adenine dinucleotide ⇌ Acetaldehyde + H+ + Nicotinamide adenine dinucleotide - reduced  (cytosol)
   Genes: adhP [ECSP_1962] or adhE [ECSP_1631] or frmA [ECSP_0420]

4. Acetaldehyde dehydrogenase (acetylating), EC 1.2.1.10
   Acetaldehyde + Coenzyme A + Nicotinamide adenine dinucleotide ⇌ Acetyl-CoA + H+ + Nicotinamide adenine dinucleotide - reduced  (cytosol)
   Genes: mhpF [ECSP_0415] or adhE [ECSP_1631]

5. Pyruvate synthase
   Coenzyme A + 2 Flavodoxin semi oxidized + Pyruvate ⇌ Acetyl-CoA + CO2 + 2 Flavodoxin reduced + H+  (cytosol)
   Genes: (fldA [ECSP_0732] and ydbK [ECSP_1875]) or (fldB [ECSP_3863] and ydbK [ECSP_1875])

6. Acetyl-CoA synthetase, EC 6.2.1.1
   Acetate + ATP + Coenzyme A → Acetyl-CoA + AMP + Diphosphate  (cytosol)
   Genes: acs [ECSP_5166]

7. D-lactate dehydrogenase, EC 1.1.1.28
   D-Lactate + Nicotinamide adenine dinucleotide ⇌ H+ + Nicotinamide adenine dinucleotide - reduced + Pyruvate  (cytosol)
   Genes: dld [ECSP_3005] or ldhA [ECSP_1878]

8. Pyruvate formate lyase, EC 2.3.1.54
   Coenzyme A + Pyruvate → Acetyl-CoA + Formate  (cytosol)
   Genes: (pflA [ECSP_1006] and pflB [ECSP_1007]) or (pflA [ECSP_1006] and tdcE [ECSP_4086]) or (pflD [ECSP_5020] and pflC [ECSP_5021]) or ((pflA [ECSP_1006] and pflB [ECSP_1007]) and yfiD [ECSP_3525])

9. Formate-hydrogen lyase
   Formate + H+ → CO2 + Hydrogen  (cytosol)
   Genes: (fdhF [ECSP_5176] and (hyfA [ECSP_3420] and hyfB [ECSP_3421] and hyfC [ECSP_3422] and hyfD [ECSP_3423] and hyfE [ECSP_3424] and hyfF [ECSP_3425] and hyfG [ECSP_3426] and hyfH [ECSP_3427] and hyfI [ECSP_3428] and hyfJ [ECSP_3429])) or (fdhF [ECSP_5176] and (hycG [ECSP_3667] and hycF [ECSP_3668] and hyfG [ECSP_3426] and hycD [ECSP_3670] and hycC [ECSP_3671] and hycB [ECSP_3672])) Closed in the default model.

10. Pyruvate flavodoxin oxidoreductase, EC 1.2.7.-, 1.2.7.1
   Coenzyme A + Flavodoxin (oxidized) - obsolete + H+ + Pyruvate → Acetyl-CoA + CO2 + Flavodoxin (reduced) - obsolete  (cytosol)
   Genes: (fldA [ECSP_0732] and ydbK [ECSP_1875]) or (fldB [ECSP_3863] and ydbK [ECSP_1875])

11. Oxaloacetate decarboxylase, EC 4.1.1.3, 1.1.1.38, 1.1.1.40
   H+ + Oxaloacetate → CO2 + Pyruvate  (cytosol)
   Genes: eda [ECSP_2424]